Nr1d1 (MGI:MGI:2444210)
GO-CAM causal activity model. Organism: Mus musculus.

Annotated activities:
- Nr1d1 has DNA binding [direct assay: PMID 7838158]
- Nr1d1 has DNA-binding transcription factor activity [direct assay: PMID 12150932]
- Nr1d1 has RNA polymerase II transcription regulatory region sequence-specific DNA binding [sequence orthology: PMID 19955433]
- Nr1d1 acts causally upstream of or within regulation of DNA-templated transcription [direct assay: PMID 7838158]
- Nr1d1 acts causally upstream of or within circadian rhythm [direct assay: PMID 12150932]
- Nr1d1 acts causally upstream of or within negative regulation of transcription by RNA polymerase II [sequence orthology: PMID 19955433]
Other statements:
- Nr1d1 (located in nucleus) [direct assay: PMID 12150932]